MNXR174374: indoinulinase

Reaction: a fructooligosaccharide + D-fructose = an inulin
Not balanced or not checked.
Compounds:
- a fructooligosaccharide (MNXM11604; metacycM:Fructooligosaccharides)
- D-fructose (MNXM1363862; chebi:37721), C6H12O6, charge 0, SMILES OC[C@H]1OC(O)(CO)[C@@H](O)[C@@H]1O
- an inulin (MNXM737723; metacycM:Inulin), C48H81O41*, charge 0, SMILES [*]OC[C@@]1(OC[C@@]2(OC[C@@]3(OC[C@@]4(OC[C@@]5(OC[C@@]6(OC[C@@]7(O[C@H]8O[C@H](CO)[C@@H](O)[C@H](O)[C@H]8O)O[C@H](CO)[C@@H](O)[C@@H]7O)O[C@H](CO)[C@@H](O)[C@@H]6O)O[C@H](CO)[C@@H](O)[C@@H]5O)O[C@H](CO)[C@@H](O)[C@@H]4O)O[C@H](CO)[C@@H](O)[C@@H]3O)O[C@H](CO)[C@@H](O)[C@@H]2O)O[C@H](CO)[C@@H](O)[C@@H]1O
EC numbers: 3.2.1.7 (inulinase)

The same reaction in each source database:
- ModelSEED rxn17984 (indoinulinase; 1-beta-D-fructan fructanohydrolase; 2,1-beta-D-fructan fructanohydrolase; 3.2.1.7-RXN.c; endo-inulinase; exoinulinase; inulase; inulinase): Inulin = C10906 + Fructooligosaccharides
